D-methionine ABC transporter membrane protein (PA5504)

Organism: Pseudomonas aeruginosa PAO1
Location: Cytoplasmic Membrane
General function: transport, L-histidine import into cell